# SLC47 family of multidrug and toxin extrusion transporters
Organism: Homo sapiens
Source: scConnect, family

Members (2):
SLC47A1, SLC47A2